Canonical Wnt signaling and cancer metabolic reprogramming activation of Wnt signaling via the Beta-catenin pathway leads to the transcriptional regulation of key metabolic enzymes and transporters, including PDK1, LDHA, PKM2, and GLUT1
Targeting Wnt-driven metabolic adaptations in cancer: integrating glycolysis, glutaminolysis, IDO1-mediated immune evasion, and therapeutic delivery strategies. Eric Flores-Hernández, et al. Front Cell Dev Biol. 2025;13(NA). PMC12411565, F2

Canonical Wnt signaling and cancer metabolic reprogramming activation of Wnt signaling via the β-catenin pathway leads to the transcriptional regulation of key metabolic enzymes and transporters, including PDK1, LDHA, PKM2, and GLUT1. These molecular changes promote the Warburg effect (aerobic glycolysis), characterized by increased glucose uptake, lactate production, and diversion of metabolic intermediates into biosynthetic pathways critical for tumor growth. The schematic also highlights the inhibition of pyruvate oxidation through the PDK1-mediated inactivation of PDH and its impact on oxidative phosphorylation. Additionally, the role of downstream targets such as c-Myc and LGR4 in supporting glycolytic flux and cell proliferation is depicted. These processes collectively underscore the significance of Wnt signaling in driving metabolic adaptability and cancer progression. This representation summarizes findings on the interrelation between Wnt signaling and cancer metabolism, emphasizing therapeutic opportunities in targeting these pathways

Text mining of the figure suggests these Homo sapiens genes: APC, LGR4, PDK1, LDHA
